# C-type lectin domain family 12 member B (gene CLEC12B, UniProt Q2NL33, BMDBP02029)

Organism: Bos taurus
Type: enzyme
General function: Involved in receptor activity
Specific function: Cell surface receptor that protects target cells against natural killer cell-mediated lysis. Modulates signaling cascades and mediates tyrosine phosphorylation of target MAP kinases (By similarity).

## Associated metabolites
Sucrose